Putative myo-inositol phosphate synthase (SGR_1112)

Organism: not recorded

Reactions catalysed:
Glucose 6-phosphate <=> 1D-myo-Inositol 3-phosphate